Relations of Homo sapiens ESPL1 in Comparative Toxicogenomics Database, through Pathway Commons
This database curates links between chemicals and genes. Its gene-to-gene pairs are inferred by rule, often only because both genes are linked to the same chemical, so the cited papers may not show a direct effect.

ESPL1 has its expression controlled by CYP3A4 [PMID 33884520]; PPARA [PMID 19710929].
ESPL1 has its state changed by AQP7 [PMID 11972053, 32406909]; AQP9 [PMID 11972053, 19341753, 32406909]; AS3MT [PMID 28537708, 32406909]; CTSL [PMID 23968587, 32406909]; GSTO1 [PMID 16930657, 32406909]; PNP [PMID 12928150, 19248796, 32406909]; SLCO1B1 [PMID 16479312, 32406909].
ESPL1 is affected by 17beta-estradiol [PMID 18310284, 19167446, 25210133]; 2,3,7,8-tetrachlorodibenzodioxine [PMID 21496263, 21570461, 22574217]; Copper [PMID 30911355]; Enterolactone [PMID 19167446]; FR900359 [PMID 37730182]; GW 4064 [PMID 31437187]; Glyphosate [PMID 31295307]; N-Nitrosopyrrolidine [PMID 32234424]; O-methyleugenol [PMID 32234424]; Resveratrol [PMID 19167446, 23557933]; acrylamide [PMID 32763439]; arsenite(3-) [PMID 32406909]; atrazine [PMID 22378314]; azathioprine [PMID 22623647]; benzo[a]pyrene [PMID 27901495]; benzo[a]pyrene diol epoxide I [PMID 19150397, 20382639]; bisphenol A [PMID 27685785, 29027980, 31601247]; butanal [PMID 26079696]; caffeine [PMID 35688186]; calcitriol [PMID 21592394]; chelator [PMID 30911355]; cobalt dichloride [PMID 19376846]; copper(II) sulfate [PMID 19549813]; coumestrol [PMID 19167446]; crocidolite asbestos [PMID 25351596].
ESPL1 is affected by cyclosporin A [PMID 20106945, 25562108]; diallyl trisulfide [PMID 34995734]; dicrotophos [PMID 28302478]; dioxygen [PMID 26516004]; folic acid [PMID 21867686]; fulvestrant [PMID 19016759, 31601247]; geraniol [PMID 27683099]; lead(0) [PMID 28903495]; leflunomide [PMID 28988120]; lucanthone [PMID 21148553]; methylarsonous acid [PMID 24625837]; nickel atom [PMID 25583101]; paracetamol [PMID 22230336, 29067470, 33387578]; perfluorononanoic acid [PMID 32588087]; perfluorooctanoic acid [PMID 36326898]; phenethyl isothiocyanate [PMID 26678675]; phytoestrogen [PMID 18310284]; pirinixic acid [PMID 19710929]; propanal [PMID 26079696]; sirolimus [PMID 19016759]; sodium arsenite [PMID 29301061, 30528433, 34032870]; sunitinib [PMID 31533062]; testosterone [PMID 21592394]; troglitazone [PMID 19140230]; tunicamycin [PMID 22378314].
ESPL1 is affected by valproic acid [PMID 29154799].
ESPL1 is in a complex with G3BP1.